A KEGG ortholog group

Reactions catalysed
Pyruvate + CoA + Oxidized flavodoxin <=> Acetyl-CoA + CO2 + Reduced flavodoxin (R10866)

Pathways
Pyruvate metabolism (map00620)
Carbon fixation pathways in prokaryotes (map00720)
Metabolic pathways (map01100)
Microbial metabolism in diverse environments (map01120)
Carbon metabolism (map01200)
2-Oxocarboxylic acid metabolism (map01210)

Modules
Reductive citrate cycle (Arnon-Buchanan cycle) (M00173)
Pyruvate oxidation, pyruvate => acetyl-CoA (M00307)

Functional classification
Enzymes > 1. Oxidoreductases > 1.2  Acting on the aldehyde or oxo group of donors > 1.2.8  With a flavin or flavoprotein as acceptor > 1.2.8.1  pyruvate synthase (flavodoxin)

The ortholog described above: pyruvate synthase (flavodoxin) subunit B
KEGG ortholog K28727
Symbol: porB
EC: 1.2.8.1

Cross-references
COG: COG1013

References
Hughes NJ et al. Identification of carboxylation enzymes and characterization of a novel four-subunit pyruvate:flavodoxin oxidoreductase from Helicobacter pylori. J Bacteriol 177:3953-9 (1995) PMID:7608066
Hughes NJ et al. Helicobacter pylori porCDAB and oorDABC genes encode distinct pyruvate:flavodoxin and 2-oxoglutarate:acceptor oxidoreductases which mediate electron transport to NADP. J Bacteriol 180:1119-28 (1998) PMID:9495749
